Relations between molecules in a Homo sapiens pathway from KEGG.
These relations were computed from reaction records, so a cited paper may support only one of the underlying steps.

- ANPEP catalyses a step that precedes the step catalysed by GCLM [PMID 12675513]; GGT5, LAP3; GSS [PMID 447639, 7646467, 12675513].
- G6PD catalyses a step that precedes the step catalysed by H6PD [PMID 8119488, 19804362].
- GCLM catalyses a step that precedes the step catalysed by ANPEP, GGT5, LAP3; GGCT [PMID 7826375, 9675072, 17932939, 18515354]; GSS [PMID 447639, 7646467, 7826375, 8896573, 9675072, 10369661 and 1 more].
- GGCT catalyses a step that precedes the step catalysed by ANPEP, GGT5, LAP3; OPLAH [PMID 2570694, 9516961, 9751079, 17932939, 18515354, 21651516 and 1 more].
- GGT5 catalyses a step that precedes the step catalysed by ANPEP [PMID 21447318]; GCLM [PMID 9080, 19463, 2573352, 7826375, 8813074, 9675072 and 9 more]; GGCT [PMID 1676842, 2753893, 18515354]; GPX4, GPX6, GSS, GSTA1, GSTA2, GSTA3, GSTA4, GSTA5, GSTK1, GSTM1, GSTM2, GSTM3, GSTM4, GSTM5, GSTO1, GSTO2, GSTP1, GSTT1, GSTT2, GSTZ1, LAP3, MGST1, MGST2, MGST3, TXNDC12.
- GPX4 catalyses a step that precedes the step catalysed by GSR [PMID 31912, 237878, 923580, 947404, 2501828, 4380255 and 22 more]; TXNDC12.
- GPX6 catalyses a step that precedes the step catalysed by GSR [PMID 923580, 4448168]; TXNDC12.
- GSR catalyses a step that precedes the step catalysed by GGT5 [PMID 923580, 1676842, 4448168]; GPX4 [PMID 31912, 237878, 923580, 947404, 1569062, 2501828 and 18 more]; GPX6, GSS, TXNDC12; GSTA1, GSTA2 [PMID 923580, 947404, 1569062, 4448168, 6989049, 8182750 and 25 more]; GSTA3, GSTA4, GSTA5, GSTM2, GSTM3, GSTM5, GSTT2 [PMID 923580, 947404, 1569062, 4448168, 8182750, 8203914 and 20 more]; GSTK1 [PMID 31912, 237878, 923580, 4380255, 4448168, 8244977 and 13 more]; GSTM1 [PMID 923580, 947404, 1569062, 3395122, 4448168, 6989049 and 26 more]; GSTM4 [PMID 923580, 947404, 1569062, 4448168, 8182750, 8203914 and 24 more]; GSTO1 [PMID 923580, 947404, 1569062, 4448168, 8182750, 8203914 and 23 more]; GSTO2 [PMID 923580, 947404, 1569062, 4448168, 8182750, 8203914 and 22 more]; GSTP1 [PMID 807573, 923580, 947404, 1569062, 3395122, 3457020 and 28 more]; GSTT1 [PMID 923580, 947404, 1569062, 3395122, 4448168, 8182750 and 21 more]; GSTZ1 [PMID 31912, 237878, 923580, 947404, 1569062, 4380255 and 47 more]; MGST1 [PMID 31912, 237878, 923580, 947404, 1569062, 3372534 and 19 more]; MGST2, MGST3 [PMID 923580, 947404, 1569062, 3372534, 4448168, 8703034 and 4 more].
- GSS catalyses a step that precedes the step catalysed by ANPEP, GCLM, GGCT, LAP3, TXNDC12; GGT5 [PMID 1676842, 7646467]; GPX4 [PMID 2501828, 6816802, 7476373, 7646467, 8428933, 8605014 and 10 more]; GPX6, GSTK1 [PMID 7646467]; GSTA1, GSTA2 [PMID 6989049, 7646467, 8182750, 8203914, 8331657, 8431482 and 22 more]; GSTA3, GSTA4, GSTA5, GSTM2, GSTM3, GSTM5, GSTT2 [PMID 7646467, 8182750, 8203914, 8331657, 8431482, 9551553 and 17 more]; GSTM1 [PMID 3395122, 6989049, 7646467, 8182750, 8203914, 8331657 and 23 more]; GSTM4 [PMID 7646467, 8182750, 8203914, 8331657, 8431482, 9551553 and 21 more]; GSTO1 [PMID 7646467, 8182750, 8203914, 8331657, 8431482, 9551553 and 20 more]; GSTO2 [PMID 7646467, 8182750, 8203914, 8331657, 8431482, 9551553 and 19 more]; GSTP1 [PMID 807573, 3395122, 3457020, 7646467, 8182750, 8203914 and 25 more]; GSTT1 [PMID 3395122, 7646467, 8182750, 8203914, 8331657, 8431482 and 18 more]; GSTZ1 [PMID 7646467, 8182750, 8203914, 8331657, 8431482, 9551553 and 18 more]; MGST1, MGST2, MGST3 [PMID 3372534, 7646467, 8703034, 8812420, 9278457, 10369661 and 1 more].
- Each of GSTA1, GSTA2 catalyses a step that precedes the step catalysed by GGT5 [PMID 8431482, 21447318]; GPX4, GPX6, GSS, TXNDC12.
- Each of GSTA3, GSTA4, GSTA5, GSTM2, GSTM3, GSTM5, GSTO2, GSTT2 catalyses a step that precedes the step catalysed by GGT5 [PMID 21447318]; GPX4, GPX6, GSS, TXNDC12.
- Each of GSTK1, MGST1 catalyses a step that precedes the step catalysed by GGT5 [PMID 21447318]; GPX4 [PMID 2377602, 3942774, 8244977, 9380738, 9705753, 9755286 and 5 more]; GPX6, GSS, TXNDC12.
- Each of GSTM1, GSTP1, GSTT1 catalyses a step that precedes the step catalysed by GGT5 [PMID 9080, 19463, 2573352, 3395122, 8813074, 17924658 and 4 more]; GPX4, GPX6, GSS, TXNDC12.
- GSTM4 catalyses a step that precedes the step catalysed by GGT5 [PMID 2753893, 21447318, 31589826]; GPX4, GPX6, GSS, TXNDC12.
- GSTO1 catalyses a step that precedes the step catalysed by GGT5, GPX4, GPX6, GSS, TXNDC12.
- GSTZ1 catalyses a step that precedes the step catalysed by GGT5 [PMID 12852784, 21447318]; GPX4 [PMID 2377602, 3942774, 8244977, 9380738, 9705753, 9755286 and 5 more]; GPX6, GSS, TXNDC12.
- H6PD catalyses a step that precedes the step catalysed by G6PD; PGD [PMID 3858849, 19804362].
- IDH1 catalyses a step that precedes the step catalysed by IDH2 [PMID 8187868, 9866202, 10521434, 12234803, 16489927]; IDH3A, IDH3B, IDH3G.
- IDH2 catalyses a step that precedes the step catalysed by IDH1 [PMID 8187868, 9866202, 12234803, 16489927].
- Each of IDH3A, IDH3B, IDH3G catalyses a step that precedes the step catalysed by IDH1 [PMID 9866202, 10601238, 14555658, 16489927].
- LAP3 catalyses a step that precedes the step catalysed by ANPEP, GGT5; GCLM, GSS [PMID 12675513].
- Each of MGST2, MGST3 catalyses a step that precedes the step catalysed by GGT5 [PMID 6120203, 11160764, 18357468, 18357469, 21447318]; GPX4, GPX6, GSS, TXNDC12.
- ODC1 catalyses a step that precedes the step catalysed by SRM [PMID 2069720, 2317811, 2318872, 2730590, 8343131, 10623504].
- OPLAH catalyses a step that precedes the step catalysed by GCLM [PMID 7826375, 9516961, 9675072, 9751079, 10515893, 10733484 and 3 more]; GGT5.
- PGD catalyses a step that precedes the step catalysed by H6PD.
- SRM catalyses a step that precedes the step catalysed by ODC1.
- TXNDC12 catalyses a step that precedes the step catalysed by GGT5, GPX4, GPX6, GSR, GSS, GSTA1, GSTA2, GSTA3, GSTA4, GSTA5, GSTK1, GSTM1, GSTM2, GSTM3, GSTM4, GSTM5, GSTO1, GSTO2, GSTP1, GSTT1, GSTT2, GSTZ1, MGST1, MGST2, MGST3.
- glycine is consumed under control of ANPEP, GSS, LAP3.
- Each of S-adenosylmethioninamine, spermidine, 5'-S-methyl-5'-thioadenosine, cadaverine is consumed under control of SRM.
- L-alpha-amino acid is consumed under control of GGT5.
- L-ornithine is consumed under control of ODC1.
- L-glutamic acid is consumed under control of GCLM, GGT5.
- hydrogen peroxide is consumed under control of GPX6 [PMID 3619451, 3693360, 9639555, 18936159, 19219623].
- glutathione is consumed under control of GGT5 [PMID 9080, 19463, 2573352, 8813074, 17924658, 18357469 and 2 more]; GPX4, GSS, GSTA3, GSTA5, GSTM4, GSTM5, GSTO1, GSTO2, GSTT2, TXNDC12; GPX6 [PMID 3619451, 3693360, 9639555, 18936159, 19219623]; GSTA1 [PMID 8886613, 9084911, 15946636]; GSTA2 [PMID 9084911, 9877184, 15946636]; GSTA4 [PMID 14727915]; GSTK1 [PMID 14742434]; GSTM1 [PMID 6095330, 7826396, 8886613, 9084911, 9545290, 10973735]; GSTM2 [PMID 8924604, 10858281]; GSTM3 [PMID 9545290]; GSTP1 [PMID 7826396, 8886613, 9877184]; GSTT1 [PMID 14727918]; GSTZ1 [PMID 1846734, 9710704, 9815194, 11327815, 18096758, 18647626 and 6 more]; MGST1, MGST2, MGST3 [PMID 3372534, 8703034, 8812420, 9278457, 11904223].
- Each of 6-O-phosphono-D-glucono-1,5-lactone, beta-D-glucose 6-phosphate is consumed under control of G6PD, H6PD.
- S-substituted glutathione is consumed under control of GGT5 [PMID 21447318].
- putrescine is consumed under control of ODC1, SRM.
- Each of D-ribulose 5-phosphate, 6-phospho-D-gluconic acid is consumed under control of PGD.
- L-gamma-glutamyl-L-cysteine is consumed under control of GCLM, GGCT, GSS.
- L-cysteine is consumed under control of ANPEP, GCLM, LAP3.
- Each of ribonucleoside diphosphate, Tryparedoxin is consumed under control of RRM1.
- (5-L-glutamyl)-L-amino acid is consumed under control of GGCT.
- organohalogen compound is consumed under control of GSTA1, GSTA2 [PMID 8431482]; GSTA3, GSTA4, GSTA5, GSTK1, GSTM1, GSTM2, GSTM3, GSTM4, GSTM5, GSTO1, GSTO2, GSTP1, GSTT1, GSTT2, MGST1, MGST2, MGST3; GSTZ1 [PMID 12852784].
- glutathione disulfide is consumed under control of GSR, TXNDC12.
- Each of protein dithiol, insulin (human) is consumed under control of TXNDC12.
- 5-oxo-L-proline is consumed under control of OPLAH.
- Each of isocitric acid, 2-oxoglutaric acid is consumed under control of IDH1, IDH2, IDH3A, IDH3B, IDH3G.
- L-cysteinylglycine is consumed under control of ANPEP, LAP3 [PMID 6126478, 12675513]; GGT5.
- lipid hydroperoxide is consumed under control of GPX4 [PMID 7476373].
- R-S-Alanylglycine is consumed under control of ANPEP, LAP3.
- glycine is used to produce L-cysteinylglycine, glutathione.
- S-adenosylmethioninamine is used to produce 5'-S-methyl-5'-thioadenosine, aminopropylcadaverine, spermidine.
- L-alpha-amino acid is used to produce (5-L-glutamyl)-L-amino acid, L-cysteinylglycine.
- L-ornithine is used to produce putrescine.
- L-glutamic acid is used to produce L-gamma-glutamyl-L-cysteine, glutathione.
- hydrogen peroxide is used to produce glutathione disulfide.
- spermidine is used to produce S-adenosylmethioninamine; putrescine [PMID 8584670, 12398765, 18480266].
- glutathione is used to produce (5-L-glutamyl)-L-amino acid, ATP, L-cysteinylglycine, L-gamma-glutamyl-L-cysteine, L-glutamic acid, S-substituted glutathione, glutathione disulfide, glycine, halide anion, insulin dithiol, lipid.
- 6-O-phosphono-D-glucono-1,5-lactone is used to produce beta-D-glucose 6-phosphate.
- S-substituted glutathione is used to produce L-glutamic acid, R-S-Alanylglycine.
- putrescine is used to produce 5'-S-methyl-5'-thioadenosine, L-ornithine, spermidine.
- D-ribulose 5-phosphate is used to produce 6-phospho-D-gluconic acid.
- 5'-S-methyl-5'-thioadenosine is used to produce S-adenosylmethioninamine, putrescine.
- L-gamma-glutamyl-L-cysteine is used to produce 5-oxo-L-proline, ATP, L-cysteine, L-glutamic acid, glutathione.
- L-cysteine is used to produce L-cysteinylglycine, L-gamma-glutamyl-L-cysteine.
- Each of ribonucleoside diphosphate, Tryparedoxin is used to produce 2'-deoxyribonucleoside diphosphate, Tryparedoxin disulfide.
- (5-L-glutamyl)-L-amino acid is used to produce 5-oxo-L-proline, L-alpha-amino acid.
- beta-D-glucose 6-phosphate is used to produce 6-O-phosphono-D-glucono-1,5-lactone.
- organohalogen compound is used to produce S-substituted glutathione, halide anion.
- Each of glutathione disulfide, protein dithiol is used to produce glutathione, protein disulfide.
- cadaverine is used to produce 5'-S-methyl-5'-thioadenosine, aminopropylcadaverine.
- 5-oxo-L-proline is used to produce L-glutamic acid.
- isocitric acid is used to produce 2-oxoglutaric acid.
- 2-oxoglutaric acid is used to produce isocitric acid.
- L-cysteinylglycine is used to produce L-cysteine, glycine [PMID 6126478, 12675513]; glutathione.
- 6-phospho-D-gluconic acid is used to produce D-ribulose 5-phosphate.
- insulin (human) is used to produce glutathione disulfide, insulin dithiol.
- lipid hydroperoxide is used to produce glutathione disulfide, lipid.
- R-S-Alanylglycine is used to produce S-substituted L-cysteine, glycine.
- Each of ANPEP, LAP3 controls production of L-cysteine, glycine [PMID 6126478, 12675513]; L-cysteinylglycine, S-substituted L-cysteine.
- G6PD controls production of 6-O-phosphono-D-glucono-1,5-lactone [PMID 5666113, 10745013, 24066844]; beta-D-glucose 6-phosphate.
- GCLM controls production of L-cysteine, L-gamma-glutamyl-L-cysteine, L-glutamic acid.
- GGCT controls production of L-alpha-amino acid [PMID 18515354]; 5-oxo-L-proline, L-cysteine.
- GGT5 controls production of (5-L-glutamyl)-L-amino acid, L-cysteinylglycine, L-glutamic acid, R-S-Alanylglycine, glutathione.
- GPX4 controls production of glutathione disulfide, lipid.
- GPX6 controls production of glutathione disulfide.
- GSR controls production of glutathione [PMID 18638483].
- GSS controls production of L-gamma-glutamyl-L-cysteine, glycine; glutathione [PMID 18487201].
- Each of GSTA1, GSTA2 controls production of halide anion; S-substituted glutathione [PMID 8431482].
- Each of GSTA3, GSTA4, GSTA5, GSTK1, GSTM1, GSTM2, GSTM3, GSTM4, GSTM5, GSTO1, GSTO2, GSTP1, GSTT1, GSTT2, MGST1, MGST2, MGST3 controls production of S-substituted glutathione, halide anion.
- GSTZ1 controls production of halide anion; S-substituted glutathione [PMID 12852784].
- H6PD controls production of 6-O-phosphono-D-glucono-1,5-lactone, beta-D-glucose 6-phosphate.
- Each of IDH1, IDH2, IDH3A, IDH3B, IDH3G controls production of 2-oxoglutaric acid, isocitric acid.
- ODC1 controls production of L-ornithine, putrescine.
- OPLAH controls production of L-glutamic acid.
- PGD controls production of 6-phospho-D-gluconic acid, D-ribulose 5-phosphate.
- RRM1 controls production of 2'-deoxyribonucleoside diphosphate, Tryparedoxin disulfide.
- SRM controls production of S-adenosylmethioninamine, aminopropylcadaverine, putrescine, spermidine; 5'-S-methyl-5'-thioadenosine [PMID 2069720, 2730590, 8343131].
- TXNDC12 controls production of glutathione, glutathione disulfide, insulin dithiol, protein disulfide.
- glycine reacts with L-gamma-glutamyl-L-cysteine; L-cysteine [PMID 911815, 1874447, 1998498, 2176490, 2785919, 3170595 and 23 more].
- S-adenosylmethioninamine reacts with cadaverine, putrescine.
- L-alpha-amino acid reacts with glutathione.
- L-glutamic acid reacts with L-cysteine, L-cysteinylglycine.
- hydrogen peroxide reacts with glutathione [PMID 3619451, 3693360, 9639555, 10833429, 10919671, 12398934 and 5 more].
- carbon dioxide reacts with 2-oxoglutaric acid, D-ribulose 5-phosphate, putrescine.
- spermidine reacts with 5'-S-methyl-5'-thioadenosine.
- ADP reacts with L-gamma-glutamyl-L-cysteine, glutathione.
- glutathione reacts with insulin (human), lipid hydroperoxide, organohalogen compound, phosphoric acid.
- L-gamma-glutamyl-L-cysteine reacts with phosphoric acid.
- ribonucleoside diphosphate reacts with Tryparedoxin.
- glutathione disulfide reacts with protein dithiol.

Genes (42): ANPEP, G6PD, GCLM, GGCT, GGT5, GPX4, GPX6, GSR, GSS, GSTA1, GSTA2, GSTA3, GSTA4, GSTA5, GSTK1, GSTM1, GSTM2, GSTM3, GSTM4, GSTM5, GSTO1, GSTO2, GSTP1, GSTT1, GSTT2, GSTZ1, H6PD, IDH1, IDH2, IDH3A, IDH3B, IDH3G, LAP3, MGST1, MGST2, MGST3, ODC1, OPLAH, PGD, RRM1, SRM, TXNDC12
Small molecules (43): (5-L-glutamyl)-L-amino acid; 2'-deoxyribonucleoside diphosphate; 2-oxoglutaric acid; 5'-S-methyl-5'-thioadenosine; 5-oxo-L-proline; 6-O-phosphono-D-glucono-1,5-lactone; 6-phospho-D-gluconic acid; ADP; ATP; D-ribulose 5-phosphate; L-alpha-amino acid; L-cysteine; L-cysteinylglycine; L-gamma-glutamyl-L-cysteine; L-glutamic acid; L-ornithine; R-S-Alanylglycine; S-adenosylmethioninamine; S-substituted L-cysteine; S-substituted glutathione; Tryparedoxin; Tryparedoxin disulfide; aminopropylcadaverine; beta-D-glucose 6-phosphate; cadaverine; carbon dioxide; glutathione; glutathione disulfide; glycine; halide anion; hydrogen peroxide; insulin (human); insulin dithiol; isocitric acid; lipid; lipid hydroperoxide; organohalogen compound; phosphoric acid; protein disulfide; protein dithiol; putrescine; ribonucleoside diphosphate; spermidine

Pathway: Glutathione metabolism
Linked maps: Alanine, aspartate and glutamate metabolism; Arginine and proline metabolism; Cyanoamino acid metabolism; Cysteine and methionine metabolism; Taurine and hypotaurine metabolism